SEED subsystem: Queuosine-Archaeosine Biosynthesis

Queuosine (Q) and Archaeosine (G+) are hypermodified ribonucleosides found in transfer RNA (tRNA). Q is present in the anticodon region of tRNAGUN in Eukarya and Bacteria, while G+ is found at position 15 in the D-loop of archaeal tRNA. Prokaryotes produce these 7-deazaguanosine derivatives de novo from GTP, but mammals import the free base, queuine, obtained from the diet or the intestinal flora.

GTP cyclohydrolase I, the first folate biosynthesis enzyme, is also the first enzyme in the Q/G+ pathways [1] and QueD, QueE and QueC catalyze the subsequent steps in both Bacteria [2, 3 ] and Archaea [4]. In Archaea, preQ0 is inserted directly into tRNA by a tRNA-guanine transglycosylase (arcTGT, EC 2.4.2.29) [5, 6], encoded by the tgtA gene [5]. In bacteria, preQ0 is first reduced to 7-aminomethyl-7-deazaguanine (preQ1) by QueF (EC 1.7.1.13) [7] before insertion in substrate tRNAs by a bacterial type TGT (bTGT, EC 2.4.2.29) encoded by the tgt gene [8]. PreQ1 is further modified on the tRNA to Q in two subsequent enzymatic steps by QueA and QueG [9, 10].
A recently discovered ATP-independent amidinotransferase, ARChaeosine Synthase or ArcS, catalyzes the final step in the G+ pathway, the conversion of preQ0-tRNA to G+-tRNA, in Euryarchaeota [11]. However, many Crenarchaeota known to harbor G+ lack ArcS homologs. Using comparative genomics approaches, two families that could functionally replace ArcS in these organisms were identified: 1) GAT-QueC, a two-domain family with an N-terminal glutamine amidotransferase class-II domain fused to a domain homologous to QueC, the enzyme that produces preQ0; 2) QueF-like, a family homologous to the bacterial enzyme catalyzing the reduction of preQ0 to 7-aminomethyl-7-deazaguanine [12].

Eukaryotic TGT enzymes (eTGT) catalyze the insertion of queuine (q) and have therefore different specificity from bTGTs that favor preQ1 over q (Fig. 2) [13, 14]. In mammals, the TGT subunit (or QTRT1) and the Qv1 subunit (or QTRTD1) form an active heterodimer even if the catalytic residues reside in the TGT subunit per se [15, 16].

1. Phillips, G., et al., Biosynthesis of 7-deazaguanosine-modified tRNA nucleosides: a new role for GTP Cyclohydrolase I. J. Bacteriol., 2008. 190(24): p. 7876-7884.
2. Reader, J.S., et al., Identification of four genes necessary for biosynthesis of the modified nucleoside queuosine. J Biol Chem, 2004. 279(8): p. 6280-5.
3. McCarty, R.M., et al., The deazapurine biosynthetic pathway revealed: in vitro enzymatic synthesis of preQ0 from guanosine 5'-triphosphate in four steps. Biochemistry, 2009. 48(18): p. 3847-3852.
4. Blaby, I.K., et al., Towards a systems approach in the genetic analysis of archaea: accelerating mutant construction and phenotypic analysis in Haloferax volcanii. Archaea, 2010. 2010: p. 426239.
5. Watanabe, M., et al., Biosynthesis of archaeosine, a novel derivative of 7-deazaguanosine specific to Archaeal tRNA, proceeds via a pathway involving base replacement of the tRNA polynucleotide chain. J Biol Chem, 1997. 272(32): p. 20146-20151.
6. Bai, Y., et al., Hypermodification of tRNA in Thermophilic archaea. Cloning, overexpression, and characterization of tRNA-guanine transglycosylase from Methanococcus jannaschii. J Biol Chem, 2000. 275(37): p. 28731-8.
7. Van Lanen, S.G., et al., From cyclohydrolase to oxidoreductase: discovery of nitrile reductase activity in a common fold. Proceedings of the National Academy of Sciences USA, 2005. 102(12): p. 4264-9.
8. Noguchi, S., et al., Isolation and characterization of an Escherichia coli mutant lacking tRNA-guanine transglycosylase. Function and biosynthesis of queuosine in tRNA. J Biol Chem, 1982. 257(11): p. 6544-50.
9. Slany, R.K., M. Bosl, and H. Kersten, Transfer and isomerization of the ribose moiety of AdoMet during the biosynthesis of queuosine tRNAs, a new unique reaction catalyzed by the QueA protein from Escherichia coli. Biochimie, 1994. 76(5): p. 389-93.
10. Miles, Z.D., et al., Discovery of epoxyqueuosine (oQ) reductase reveals parallels between halorespiration and tRNA modification. Proc Natl Acad Sci U S A, 2011. 108(18): p. 7368-7372.
11. Phillips, G., et al., Discovery and characterization of an amidotransferase involved in the modification of archaeal tRNA. J Biol Chem, 2010. 285(17): p. 12706-13.
12. Phillips, G., et al., Diversity of Archaeosine Synthesis in Crenarchaeota. ACS Chemical Biology, 2011.
13. Stengl, B., K. Reuter, and G. Klebe, Mechanism and substrate specificity of tRNA-Guanine transglycosylases (TGTs): tRNA-modifying enzymes from the three different kingdoms of life share a common catalytic mechanism. Chem. Bio. Chem., 2005. 6(11): p. 1926-1939.
14. Chen, Y.-C., et al., Evolution of eukaryal tRNA-guanine transglycosylase: insight gained from the heterocyclic substrate recognition by the wild-type and mutant human and Escherichia coli tRNA-guanine transglycosylases. Nucleic Acids Research, 2011. 39(7): p. 2834-2844.
15. Chen, Y.-C., et al., Characterization of the human tRNA-guanine transglycosylase: Confirmation of the heterodimeric subunit structure. RNA, 2010. 16(5): p. 958-968.
16. Boland, C., et al., Queuosine formation in eukaryotic tRNA occurs via a mitochondria-localized heteromeric transglycosylase. J Biol Chem, 2009. 284(27): p. 18218 - 18227.